Organism: Homo sapiens
Source: miRTarBase
Content: experimentally tested microRNA to target interactions; genes are those of the organism named

Weak evidence from HITS-CLIP, PMID 19536157 (5):
- C10orf105 (chromosome 10 open reading frame 105)
- MTHFD1L (methylenetetrahydrofolate dehydrogenase (NADP+ dependent) 1 like)
- PPP1R3E (protein phosphatase 1 regulatory subunit 3E)
- MTF1 (metal regulatory transcription factor 1)
- RANBP6 (RAN binding protein 6)

Weak evidence from HITS-CLIP, PMID 23313552 (3):
RABGEF1, HOOK3, ATP11A

Weak evidence from HITS-CLIP, PMID 23824327 (8):
- ADH5 (alcohol dehydrogenase 5 (class III), chi polypeptide)
- DYRK4 (dual specificity tyrosine phosphorylation regulated kinase 4)
- SLC35G1 (solute carrier family 35 member G1)
- SV2C (synaptic vesicle glycoprotein 2C)
- TAOK1 (TAO kinase 1)
- TAS2R30 (taste 2 receptor member 30)
- TNFAIP3 (TNF alpha induced protein 3)
- ULBP3 (UL16 binding protein 3)

Weak evidence from HITS-CLIP, PMID 27418678 (2):
ATP5PB NFATC3

Weak evidence from PAR-CLIP, PMID 20371350 (9):
- GRPEL2 (GrpE like 2, mitochondrial)
- SLC31A1 (solute carrier family 31 member 1)
- TEF (TEF transcription factor, PAR bZIP family member)
- RPL41 (ribosomal protein L41)
- TOB2 (transducer of ERBB2, 2)
- GTPBP3 (GTP binding protein 3, mitochondrial)
- USP45 (ubiquitin specific peptidase 45)
- TAF7 (TATA-box binding protein associated factor 7)
- AURKA (aurora kinase A)

Weak evidence from PAR-CLIP, PMID 21572407 (7):
- BEND4 (BEN domain containing 4)
- CBX4 (chromobox 4)
- CCNG1 (cyclin G1)
- H3-5 (H3.5 histone)
- PMAIP1 (phorbol-12-myristate-13-acetate-induced protein 1)
- PPP1R12A (protein phosphatase 1 regulatory subunit 12A)
- TJAP1 (tight junction associated protein 1)

Weak evidence from PAR-CLIP, PMID 22012620 (4):
- EIF4H (eukaryotic translation initiation factor 4H)
- HEPHL1 (hephaestin like 1)
- PCSK1 (proprotein convertase subtilisin/kexin type 1)
- ZNF566 (zinc finger protein 566)

Weak evidence from PAR-CLIP, PMID 22100165 (6):
FOXO1, HPS4, KDM5A, NDUFV3, TMEM245, TRPV2

Weak evidence from PAR-CLIP, PMID 23446348 (8):
- AMD1 (adenosylmethionine decarboxylase 1)
- CDC5L (cell division cycle 5 like)
- CYGB (cytoglobin)
- H3-3B (H3.3 histone B)
- MRPL51 (mitochondrial ribosomal protein L51)
- MSANTD4 (Myb/SANT DNA binding domain containing 4 with coiled-coils)
- PPP2CA (protein phosphatase 2 catalytic subunit alpha)
- RPRD2 (regulation of nuclear pre-mRNA domain containing 2)

Weak evidence from PAR-CLIP, PMID 23592263 (1):
TERF2IP

Weak evidence from PAR-CLIP, PMID 24398324 (1):
NRAS

Weak evidence from PAR-CLIP, PMID 26701625 (4):
ACACA ACTG1 GATAD2A NCAN

Weak evidence from PAR-CLIP, PMID 27292025 (3):
- CALM1 (calmodulin 1)
- OCLN (occludin)
- RPL13A (ribosomal protein L13a)

microRNA: hsa-miR-518e-5p
